Reaction: PMF (MNXM01) [side 1] + L-tyrosine (MNXM76) [side 2] = PMF (MNXM01) [side 2] + L-tyrosine (MNXM76) [side 1]
Mass and charge balanced. Transport between compartments.
Compounds:
- PMF (MNXM01; mnx:PMF), H, charge 1, SMILES [H+]
- L-tyrosine (MNXM76; chebi:58315), C9H11NO3, charge 0, SMILES [NH3+][C@@H](CC1=CC=C(O)C=C1)C(=O)[O-]

The same reaction in each source database:
- BiGG: H+ [cytosol] + L-Tyrosine [vacuole] = L-Tyrosine [cytosol] + H+ [vacuole]
- ModelSEED: H+ [outside] + L-Tyrosine [inside] = H+ [inside] + L-Tyrosine [outside]

Names: L tyrosine transport in via proton antiport vacuolar; L-tyrosine transport in via proton antiport (vacuolar); L-tyrosine transport in via proton antiport; TYRt6

Source identifiers: BiGG TYRt6, ModelSEED rxn13411
MetaNetX MNXR105005
